# DUF177 domain-containing protein
KEGG ortholog K07040
Symbol: yceD, ylbN

## Functional classification
  KEGG Orthology (KO) > Brite Hierarchies > Protein families: genetic information processing > Ribosome biogenesis
  Ribosome biogenesis > Prokaryotic type > Other maturation factors

## Genes in model organisms
  Escherichia coli K-12 MG1655: yceD
  Bacillus subtilis subsp. subtilis 168: ylbN
  Mycobacterium tuberculosis H37Rv: Rv2926c
  Pseudomonas aeruginosa PAO1: PA2971
  Synechocystis sp. PCC 6803: slr0816

## Cross-references
  COG: COG1399

## References
  Yang J et al. Essential role of conserved DUF177A protein in plastid 23S rRNA accumulation and plant embryogenesis. J Exp Bot 67:5447-5460 (2016) doi:10.1093/jxb/erw311
